Reaction: H2O + N-Hexanoyl-DL-homocysteine thiolactone <-> 2-Hexanamido-4-hydroxybutanethioic S-acid (SABIO-RK)

Bacillus thuringiensis: quorum-quenching N-acyl-homoserine lactonase (EC 3.1.1.81), aiiA (A3FJ64). Source: Mechanism of the quorum-quenching lactonase (AiiA) from Bacillus thuringiensis. 2. Substrate modeling and active site mutations (PMID 18627130).
  - N-Hexanoyl-DL-homocysteine thiolactone + H2O => 2-Hexanamido-4-hydroxybutanethioic S-acid; cofactor Co2+